Data on one enzyme class from the literature (BRENDA) (part 11 of 26)

Inhibitors (-) (continued):
- N-(3-methylbutyl)-1-[(2,4,6-trimethylphenyl)sulfonyl]piperidine-4-carboxamide (87% inhibition at 200 nM); Homo sapiens [Xie 2009]
- N-(3-methylphenyl)-4-[[1-methyl-5-(pyrrolidine-1-carbonyl)-1H-benzimidazol-2-yl]methyl]piperazine-1-carboxamide; Homo sapiens [Gurung 2018]
- N-(3-phenyl-propyl)-nicotinamide; Homo sapiens, Rattus norvegicus [Eldrup 2009]
- N-(4,4-diphenyl-butyl)-nicotinamide; Homo sapiens, Rattus norvegicus [Eldrup 2009]
- N-(4-(N1-methyl-N2-methyl-N2-(methyloxy)oxalamido)-benzyl)adamantanecarboxamide; Homo sapiens [Kim 2014]
- N-(4-(N2-(tetrahydro-2H-pyran-2-yloxy)oxalamido)benzyl)adamantanecarboxamide; Homo sapiens [Kim 2014]
- N-(4-(N2-methyl-N2-(methyloxy)oxalamido)benzyl)adamantanecarboxamide; Homo sapiens [Kim 2014]
- N-(4-(N2-methyloxyoxalamido)benzyl)adamantanecarboxamide; Homo sapiens [Kim 2014]
- N-(4-(N2-tert-butyloxyoxalamido)benzyl)adamantanecarboxamide; Homo sapiens [Kim 2014]
- N-(4-[(3-phenyloxiran-2-yl)carbonyl]phenyl)acetamide (IC50 is 0.00014 mM); Homo sapiens [Morisseau 1998]
- N-(4-[(3-phenyloxiran-2-yl)carbonyl]phenyl)acetamide (IC50 is 0.0017 mM); Mus musculus [Morisseau 1998]
- N-(4-bromo-2-cyanobenzyl)-6-(3,3,3-trifluoropropoxy)pyridine-3-carboxamide; Homo sapiens, Rattus norvegicus [Taylor 2009]
- N-(4-bromophenyl)-1-[(2,4-dimethylphenyl)sulfonyl]piperidine-4-carboxamide; Homo sapiens [Pecic 2013]
- N-(4-chlorobenzyl)-1-[(2,4,6-trimethylphenyl)sulfonyl]piperidine-4-carboxamide (97% inhibition at 200 nM); Homo sapiens [Xie 2009]
- N-(4-chlorobenzyl)-6-(3,3,3-trifluoropropoxy)pyridine-3-carboxamide; Homo sapiens, Rattus norvegicus [Taylor 2009]
- N-(4-chloronaphthalen-1-yl)-1-[(2,4,6-trimethylphenyl)sulfonyl]piperidine-4-carboxamide (44% inhibition at 200 nM); Homo sapiens [Xie 2009]
- N-(4-chlorophenyl)-1-[(2,4-dimethylphenyl)sulfonyl]piperidine-4-carboxamide; Homo sapiens [Pecic 2013]
- N-(4-chlorophenyl)-3-(2-cyanoethyl)-3-phenylpiperidine-1-carboxamide; Homo sapiens, Rattus norvegicus [Shen 2009b]
- N-(4-chlorophenyl)-3-(2-hydroxyethyl)-3-phenylpiperidine-1-carboxamide; Homo sapiens, Rattus norvegicus [Shen 2009b]
- N-(4-chlorophenyl)-3-(3-hydroxypropyl)-3-phenylpiperidine-1-carboxamide; Homo sapiens, Rattus norvegicus [Shen 2009b]
- N-(4-chlorophenyl)-3-[2-(dimethylamino)ethyl]-3-phenylpiperidine-1-carboxamide; Homo sapiens, Rattus norvegicus [Shen 2009b]
- N-(4-chlorophenyl)-3-[2-oxo-2-(1H-tetrazol-5-ylamino)ethyl]-3-phenylpiperidine-1-carboxamide; Homo sapiens, Rattus norvegicus [Shen 2009b]
- N-(4-chlorophenyl)-3-[3-(diethylamino)-3-oxopropyl]-3-phenylpiperidine-1-carboxamide; Homo sapiens, Rattus norvegicus [Shen 2009b]
- N-(4-chlorophenyl)-3-[3-(methylamino)-3-oxopropyl]-3-phenylpiperidine-1-carboxamide; Homo sapiens, Rattus norvegicus [Shen 2009b]
- N-(4-chlorophenyl)-3-[3-(morpholin-4-yl)-3-oxopropyl]-3-phenylpiperidine-1-carboxamide; Homo sapiens, Rattus norvegicus [Shen 2009b]
- N-(4-chlorophenyl)-3-[3-oxo-3-(1H-tetrazol-5-ylamino)propyl]-3-phenylpiperidine-1-carboxamide; Homo sapiens, Rattus norvegicus [Shen 2009b]
- N-(4-chlorophenyl)-3-methyl-3-phenylpiperidine-1-carboxamide; Homo sapiens, Rattus norvegicus [Shen 2009b]
- N-(4-chlorophenyl)-3-phenyl-3-[2-(1H-tetrazol-5-yl)ethyl]piperidine-1-carboxamide; Homo sapiens, Rattus norvegicus [Shen 2009b]
- N-(4-chlorophenyl)-5-(methylsulfonyl)-2,3-dihydro-1H-indole-1-carboxamide; Mus musculus [Marino 2009]
- N-(4-chlorophenyl)piperidine-1-carboxamide; Mus musculus [Marino 2009]
- N-(4-methylcyclohexyl)-1-[(2,4,6-trimethylphenyl)sulfonyl]piperidine-4-carboxamide (86% inhibition at 200 nM); Homo sapiens [Xie 2009]
- N-(5-chloro-1,3-benzoxazol-2-yl)-2-cyclopentylacetamide; Homo sapiens [Xing 2011]
- N-([1-(phenylcarbonyl)piperidin-4-yl]methyl)-N'-(adamant-1-yl) urea; Homo sapiens [Jones 2006]
- N-([1-(trifluoroacetyl)piperidin-4-yl]methyl)-N'-(adamant-1-yl) urea; Homo sapiens [Jones 2006]
- N-(benzyloxy)-2-(adamant-2-ylamino)acetamide; Homo sapiens [Kim 2014]
- N-(biphenyl-3-yl)-1,2-benzoxazol-3-amine; Homo sapiens [Shen 2009c]
- N-(biphenyl-3-yl)-3-methyl-3-phenylpiperidine-1-carboxamide; Homo sapiens, Rattus norvegicus [Shen 2009b]
- N-(biphenyl-4-yl)-1,2-benzoxazol-3-amine; Homo sapiens [Shen 2009c]
- N-(cyclohexylcarbamoyl)glycine (binding structure analysis); Homo sapiens [Gomez 2006]
- N-(cyclohexylmethyl)-1-[(2,4,6-trimethylphenyl)sulfonyl]piperidine-4-carboxamide (92% inhibition at 200 nM); Homo sapiens [Xie 2009]
- N-(cyclohexylmethyl)-1-[(2,4-dimethylphenyl)sulfonyl]piperidine-4-carboxamide; Homo sapiens [Pecic 2013]
- N-(naphthalen-1-yl)-1,2-benzoxazol-3-amine; Homo sapiens [Shen 2009c]
- N-(naphthalen-1-ylmethyl)-1-[(2,4,6-trimethylphenyl)sulfonyl]piperidine-4-carboxamide (55% inhibition at 200 nM); Homo sapiens [Xie 2009]
- N-(naphthalen-2-yl)-1,2-benzoxazol-3-amine; Homo sapiens [Shen 2009c]
- N-(pyridin-3-ylmethyl)-1-[(2,4,6-trimethylphenyl)sulfonyl]piperidine-4-carboxamide (23% inhibition at 200 nM); Homo sapiens [Xie 2009]
- N-(pyridin-4-ylmethyl)-1-[(2,4,6-trimethylphenyl)sulfonyl]piperidine-4-carboxamide (49% inhibition at 200 nM); Homo sapiens [Xie 2009]
- N-[(1-methyl-1H-pyrazol-3-yl)methyl]-2-phenylethan-1-amine; Homo sapiens [Amano 2015]
- N-[(1s,2R,3S)-2,3-diphenylcyclopropyl]-4-methylpiperazine-1-carboxamide; Homo sapiens, Rattus norvegicus [Takai 2015]
- N-[(1s,2R,3S)-2,3-diphenylcyclopropyl]piperidine-1-carboxamide; Homo sapiens, Rattus norvegicus [Takai 2015]
- N-[(3'-chlorobiphenyl-4-yl)methyl]-3-methyl-3-phenylpiperidine-1-carboxamide; Homo sapiens, Rattus norvegicus [Shen 2009b]
- N-[(3,5-dimethyladamantan-1-yl)methyl]-N'-(3,5,7-trimethyladamantan-1-yl)urea; Homo sapiens, Mus musculus, Rattus norvegicus [Burmistrov 2018]
- N-[(3-chloro-4'-fluorobiphenyl-4-yl)methyl]-6-[3-(trifluoromethoxy)phenoxy]pyridine-3-carboxamide; Mus musculus [Marino 2009]
- N-[(3-ethyladamantan-1-yl)methyl]-N'-(1-propanoylpiperidin-4-yl)urea; Homo sapiens, Mus musculus, Rattus norvegicus [Burmistrov 2018]
- N-[(3-ethyladamantan-1-yl)methyl]-N'-1,3,5-triazatricyclo[3.3.1.13,7]decan-7-ylurea; Homo sapiens, Mus musculus, Rattus norvegicus [Burmistrov 2018]
- N-[(4-chlorophenyl)(phenyl)methyl]-1-[(2,4,6-trimethylphenyl)sulfonyl]piperidine-4-carboxamide (7% inhibition at 200 nM); Homo sapiens [Xie 2009]
- N-[(adamantan-1-yl)carbamoyl]-beta-alanine; Homo sapiens, Mus musculus, Rattus norvegicus [Liu 2015]
- N-[(adamantan-1-yl)methyl]-2-[3-(adamantan-1-yl)propyl]hydrazine-1-carboxamide; Homo sapiens, Mus musculus, Rattus norvegicus [Burmistrov 2018]
- N-[(adamantan-1-yl)methyl]-4-[([[(adamantan-1-yl)methyl]carbamoyl]amino)methyl]piperidine-1-carboxamide; Homo sapiens, Mus musculus, Rattus norvegicus [Burmistrov 2018]
- N-[(adamantan-1-yl)methyl]-N'-(1-propanoylpiperidin-4-yl)urea; Homo sapiens, Mus musculus, Rattus norvegicus [Burmistrov 2018]
- N-[(adamantan-1-yl)methyl]-N'-[2-(adamantan-1-yl)pentyl]urea; Homo sapiens, Mus musculus, Rattus norvegicus [Burmistrov 2018]
- N-[(adamantan-1-yl)methyl]-N'-[4-(adamantan-1-yl)phenyl]urea; Homo sapiens, Mus musculus, Rattus norvegicus [Burmistrov 2018]
- N-[1-(1-oxopropyl)-4-piperidinyl]-N'-[4-(trifluoromethoxy)phenyl]-urea; Mus musculus [Hung 2015]
- N-[1-(1-oxopropyl)-4-piperidinyl]-N'-[4-(trifluoromethoxy)phenyl]urea; Homo sapiens [Liu 2019]
- N-[1-(4-chlorophenyl)ethyl]-1-[(2,4,6-trimethylphenyl)sulfonyl]piperidine-4-carboxamide (94% inhibition at 200 nM); Homo sapiens [Xie 2009]
- N-[1-(adamantan-1-yl)ethyl]-N'-(3,5,7-trimethyladamantan-1-yl)urea; Homo sapiens, Mus musculus, Rattus norvegicus [Burmistrov 2018]
- N-[1-(adamantan-1-yl)ethyl]-N'-[(3-ethyladamantan-1-yl)methyl]urea; Homo sapiens, Mus musculus, Rattus norvegicus [Burmistrov 2018]
- N-[1-(phenylcarbonyl)piperidin-4-yl]-N'-(adamant-1-yl) urea; Homo sapiens [Jones 2006]
- N-[1-(pyridin-2-ylcarbonyl)piperidin-4-yl]-N'-(adamant-1-yl) urea; Homo sapiens [Jones 2006]
- N-[1-[(2S)-2-methylbutanoyl]piperidin-4-yl]-2-[4-(trifluoromethoxy)phenyl]acetamide; Homo sapiens, Rattus norvegicus [Lee 2014]
- N-[2-(4-methoxyphenyl)ethyl]-1-[(2,4,6-trimethylphenyl)sulfonyl]piperidine-4-carboxamide (44% inhibition at 200 nM); Homo sapiens [Xie 2009]
- N-[2-(adamantan-1-yl)butyl]-N'-(3,5,7-trimethyladamantan-1-yl)urea; Homo sapiens, Mus musculus, Rattus norvegicus [Burmistrov 2018]
- N-[2-(adamantan-1-yl)butyl]-N'-(3,5-dimethyladamantan-1-yl)urea; Homo sapiens, Mus musculus, Rattus norvegicus [Burmistrov 2018]
- N-[2-(adamantan-1-yl)ethyl]-N'-[(adamantan-1-yl)methyl]urea; Homo sapiens, Mus musculus, Rattus norvegicus [Burmistrov 2018]
- N-[2-(adamantan-1-yl)pentyl]-N'-(3-chloroadamantan-1-yl)urea; Homo sapiens, Mus musculus, Rattus norvegicus [Burmistrov 2018]
- N-[2-(methylsulfonyl)benzyl]-6-(3,3,3-trifluoropropoxy)pyridine-3-carboxamide; Homo sapiens, Rattus norvegicus [Taylor 2009]
- N-[2-(morpholin-4-yl)phenyl]thiophene-3-carboxamide; Homo sapiens [Amano 2014]
- N-[2-(trifluoromethoxy)benzyl]-6-(3,3,3-trifluoropropoxy)pyridine-3-carboxamide; Homo sapiens, Rattus norvegicus [Taylor 2009]
- N-[2-(trifluoromethoxy)phenyl]-1,2-benzoxazol-3-amine; Homo sapiens [Shen 2009c]
- N-[2-(trifluoromethyl)phenyl]-1,2-benzoxazol-3-amine; Homo sapiens [Shen 2009c]
- N-[2-[4-(benzyloxy)phenyl]ethyl]-2-hydroxy-3-[(3S,5S)-tricyclo[3.3.1.13,7]dec-1-yl]propanamide; Homo sapiens [Anandan 2009]
- N-[2-[4-(benzyloxy)phenyl]ethyl]-2-hydroxy-4-(tricyclo[3.3.1.13,7]dec-1-yl)butanamide; Mus musculus [Marino 2009]
- N-[2-[4-(benzyloxy)phenyl]ethyl]-2-hydroxy-4-[(3S,5S)-tricyclo[3.3.1.13,7]dec-1-yl]butanamide; Homo sapiens [Anandan 2009]
- N-[2-[4-(benzyloxy)phenyl]ethyl]-2-oxo-3-[(3S,5S)-tricyclo[3.3.1.13,7]dec-1-yl]propanamide; Homo sapiens [Anandan 2009]
- N-[2-[4-(benzyloxy)phenyl]ethyl]-2-oxo-4-[(3S,5S)-tricyclo[3.3.1.13,7]dec-1-yl]butanamide; Homo sapiens [Anandan 2009]
- N-[2-chloro-4-(1H-tetrazol-5-yl)benzyl]-6-(3,3,3-trifluoropropoxy)pyridine-3-carboxamide; Homo sapiens, Rattus norvegicus [Taylor 2009]
- N-[2-chloro-4-(methylsulfamoyl)benzyl]-6-(3,3,3-trifluoropropoxy)pyridine-3-carboxamide; Homo sapiens, Rattus norvegicus [Taylor 2009]
- N-[2-chloro-4-(methylsulfonyl)benzyl]-6-(3,3,3-trifluoropropoxy)pyridine-3-carboxamide; Homo sapiens, Rattus norvegicus [Taylor 2009]
- N-[2-chloro-5-(trifluoromethyl)benzyl]-1-[(2,4,6-trimethylphenyl)sulfonyl]piperidine-4-carboxamide (94% inhibition at 200 nM); Homo sapiens [Xie 2009]
- N-[3,3-bis-(4-fluorophenyl)-propyl]-2-(2,2,2-trifluoro-ethoxy)-isonicotinamide; Homo sapiens, Rattus norvegicus [Eldrup 2009]
- N-[3,3-bis-(4-fluorophenyl)-propyl]-4-methanesulfonyl-benzamide; Homo sapiens, Rattus norvegicus [Eldrup 2009]
- N-[3,3-bis-(4-fluorophenyl)-propyl]-6-(2,2,2-trifluoro-ethoxy)-nicotinamide; Homo sapiens, Rattus norvegicus [Eldrup 2009]
- N-[3,3-bis-(4-fluorophenyl)-propyl]-6-hydroxy-nicotinamide; Homo sapiens, Rattus norvegicus [Eldrup 2009]
- N-[3,3-bis-(4-fluorophenyl)-propyl]-benzamide; Homo sapiens, Rattus norvegicus [Eldrup 2009]
- N-[3,3-bis-(4-fluorophenyl)-propyl]-nicotinamide; Homo sapiens, Rattus norvegicus [Eldrup 2009]
- N-[3-(3-morpholin-4-ylpropoxy)phenyl]-2-[4-(trifluoromethyl)phenyl]acetamide; Homo sapiens [Anandan 2009]
- N-[3-(3-morpholin-4-ylpropoxy)phenyl]-2-oxo-2-[(3S,5S)-tricyclo[3.3.1.13,7]dec-1-yl]acetamide; Homo sapiens [Anandan 2009]
- N-[3-(3-morpholin-4-ylpropoxy)phenyl]-2-oxo-3-[(3S,5S)-tricyclo[3.3.1.13,7]dec-1-yl]propanamide; Homo sapiens [Anandan 2009]
- N-[3-(3-morpholin-4-ylpropoxy)phenyl]-2-oxo-4-[(3S,5S)-tricyclo[3.3.1.13,7]dec-1-yl]butanamide; Homo sapiens [Anandan 2009]
- N-[3-(3-morpholin-4-ylpropoxy)phenyl]-4-(trifluoromethyl)benzamide; Homo sapiens [Anandan 2009]
- N-[3-(3-morpholin-4-ylpropoxy)phenyl]-4-(trifluoromethyl)benzenesulfonamide; Homo sapiens [Anandan 2009]
- N-[3-(3-morpholin-4-ylpropoxy)phenyl]-N'-[(3S,5S)-tricyclo[3.3.1.13,7]dec-1-yl]sulfamide; Homo sapiens [Anandan 2009]
- N-[3-(3-morpholin-4-ylpropoxy)phenyl]-N-[(3S,5S)-tricyclo[3.3.1.13,7]dec-1-yl]formamide; Homo sapiens [Anandan 2009]
- N-[3-(3-morpholin-4-ylpropoxy)phenyl]-N-[(3S,5S)-tricyclo[3.3.1.13,7]dec-1-ylmethyl]formamide; Homo sapiens [Anandan 2009]
- N-[3-(3-morpholin-4-ylpropoxy)phenyl]-N2-[(3S,5S)-tricyclo[3.3.1.13,7]dec-1-yl]glycinamide; Homo sapiens [Anandan 2009]
- N-[3-(3-morpholin-4-ylpropoxy)phenyl]cyclohexanecarboxamide; Homo sapiens [Anandan 2009]
- N-[3-(4-fluorophenyl)-3-(4-methanesulfonyl-phenyl)-propyl]-4-methanesulfonyl-benzamide; Homo sapiens, Rattus norvegicus [Eldrup 2009]
- N-[3-(4-fluorophenyl)-3-(4-methanesulfonyl-phenyl)-propyl]-6-(2,2,2-trifluoro-ethoxy)-nicotinamide; Homo sapiens, Rattus norvegicus [Eldrup 2009]
- N-[3-(4-fluorophenyl)-3-(4-methanesulfonyl-phenyl)-propyl]-nicotinamide; Homo sapiens, Rattus norvegicus [Eldrup 2009]
- N-[3-(trifluoromethoxy)phenyl]-1,2-benzoxazol-3-amine; Homo sapiens [Shen 2009c]
- N-[3-[(2',4'-difluorobiphenyl-4-yl)methoxy]phenyl]piperidine-4-carboxamide; Homo sapiens [Shen 2009c]
- N-[3-[2-(4-chlorophenyl)ethyl]benzyl]-3-methyl-3-phenylpiperidine-1-carboxamide; Homo sapiens, Rattus norvegicus [Shen 2009b]
- N-[3-carbamoyl-4-(piperidin-1-yl)phenyl]-1-[(2,4-dimethylphenyl)sulfonyl]piperidine-4-carboxamide; Homo sapiens [Pecic 2013]
- N-[4-(1H-indol-5-yl)benzyl]-3-methyl-3-phenylpiperidine-1-carboxamide; Homo sapiens, Rattus norvegicus [Shen 2009b]
- N-[4-(2-methylpropanoyl)cyclohexyl]-N'-[4-(trifluoromethyl)phenyl]urea (i.e. UC2389); Homo sapiens [Lee 2017]
- N-[4-(3-benzoyloxiran-2-yl)phenyl]acetamide (IC50 is 0.00022 mM); Mus musculus [Morisseau 1998]
- N-[4-(3-benzoyloxiran-2-yl)phenyl]acetamide (IC50 is 0.00027 mM); Homo sapiens [Morisseau 1998]
- N-[4-(4-methoxyphenoxy)cyclohexyl]-N'-(tricyclo[3.3.1.13,7]dec-1-yl)methanediamine; Gallus gallus [Shihadih 2015]
- N-[4-(benzyloxy)phenyl]-2-hydroxy-2-[(3S,5S)-tricyclo[3.3.1.13,7]dec-1-yl]acetamide; Homo sapiens [Anandan 2009]
- N-[4-(benzyloxy)phenyl]-2-hydroxy-3-[(3S,5S)-tricyclo[3.3.1.13,7]dec-1-yl]propanamide; Homo sapiens [Anandan 2009]
- N-[4-(benzyloxy)phenyl]-2-oxo-2-[(3S,5S)-tricyclo[3.3.1.13,7]dec-1-yl]acetamide; Homo sapiens [Anandan 2009]
- N-[4-(benzyloxy)phenyl]-2-oxo-3-[(3S,5S)-tricyclo[3.3.1.13,7]dec-1-yl]propanamide; Homo sapiens [Anandan 2009]
- N-[4-(butan-2-yl)phenyl]-3H-indole-3-carboxamide; Mus musculus [Marino 2009]
- N-[4-(butan-2-yl)phenyl]-5-methyl-1,2-oxazole-4-carboxamide; Mus musculus [Marino 2009]
- N-[4-(methylsulfonyl)benzyl]-6-(3,3,3-trifluoropropoxy)pyridine-3-carboxamide; Homo sapiens, Rattus norvegicus [Taylor 2009]
- N-[4-(trifluoromethoxy)phenyl]-1,2-benzoxazol-3-amine; Homo sapiens [Shen 2009c]
- N-[4-(trifluoromethoxy)phenyl]-1,4'-bipiperidine-1'-carboxamide; Rattus norvegicus [Eldrup 2010]
- N-[4-(trifluoromethoxy)phenyl]piperidine-1-carboxamide; Rattus norvegicus [Eldrup 2010]
- N-[4-(trifluoromethyl)benzyl]-1,2-benzoxazol-3-amine; Homo sapiens [Shen 2009c]
- N-[4-(trifluoromethyl)phenyl]-1,2-benzothiazol-3-amine; Homo sapiens [Shen 2009c]
- N-[4-(trifluoromethyl)phenyl]-1,2-benzoxazol-3-amine; Homo sapiens [Shen 2009c]
- N-[4-(trifluoromethyl)phenyl]-1H-indazol-3-amine; Homo sapiens [Shen 2009c]
- N-[4-(trifluoromethyl)phenyl][1,2]oxazolo[4,5-b]pyridin-3-amine; Homo sapiens [Shen 2009c]
- N-[4-(trifluoromethyl)phenyl][1,2]oxazolo[5,4-b]pyridin-3-amine; Homo sapiens [Shen 2009c]
- N-[4-(trifluoromethyl)phenyl][1,2]oxazolo[5,4-c]pyridin-3-amine; Homo sapiens [Shen 2009c]
- N-[4-[(4-chlorophenyl)sulfonyl]cyclohexyl]-2-hydroxy-2-(tricyclo[3.3.1.13,7]dec-1-yl)acetamide; Mus musculus [Marino 2009]
- N-[4-[3-(pyridin-3-yl)-5-(trifluoromethyl)-1H-pyrazol-1-yl]benzyl]pyridine-3-carboxamide; Mus musculus [Marino 2009]
- N-[4-bromo-2-(trifluoromethoxy)benzyl]-6-(4-fluorophenyl)pyridine-3-carboxamide; Mus musculus [Marino 2009]
- N-[4-chloro-2-(methylsulfonyl)benzyl]-6-(3,3,3-trifluoropropoxy)pyridine-3-carboxamide; Homo sapiens, Rattus norvegicus [Taylor 2009]
- N-[4-chloro-3-(trifluoromethyl)benzyl]-1-[(2,4,6-trimethylphenyl)sulfonyl]piperidine-4-carboxamide (96% inhibition at 200 nM); Homo sapiens [Xie 2009]
- N-[4-chloro-3-(trifluoromethyl)phenyl]-1-[(2,4-dimethylphenyl)sulfonyl]piperidine-4-carboxamide; Homo sapiens [Pecic 2013]
- N-[4-fluoro-2-(trifluoromethyl)benzyl]-1-[4-methyl-6-(methylamino)-1,3,5-triazin-2-yl]piperidine-4-carboxamide; Rattus norvegicus [Thalji 2013]
- N-[5-[2-(2-ethoxyethoxy)ethoxy]pentyl]-N'-(4-hydroxyadamantan-1-yl)urea; Homo sapiens, Mus musculus, Rattus norvegicus [Liu 2015]
- N-[5-[2-(2-ethoxyethoxy)ethoxy]pentyl]-N'-(4-oxoadamantan-1-yl)urea; Homo sapiens, Mus musculus, Rattus norvegicus [Liu 2015]
- N-[[4'-(methylsulfonyl)biphenyl-4-yl]methyl]-6-(3,3,3-trifluoropropoxy)pyridine-3-carboxamide; Homo sapiens, Rattus norvegicus [Taylor 2009]
- N-[[4-([[4-(trifluoromethyl)phenyl]carbamoyl]amino)phenyl]sulfonyl]-b-alanine; Mus musculus [Marino 2009]
- N-acetyl imidazole (12% inhibition at 1 mM at pH 7.4); Mus musculus [Dietze 1993a]
- N-acetyl-D-galactosamine 4-sulfate (IC50 is above 0.1 mM); Homo sapiens [Tran 2005]
- N-adamantan-1-yl-N'-(3,5,7-trimethyladamantan-1-yl)urea; Homo sapiens, Mus musculus, Rattus norvegicus [Burmistrov 2018]
- N-adamantan-1-yl-N'-(3,5-dimethyladamantan-1-yl)urea; Homo sapiens, Mus musculus, Rattus norvegicus [Burmistrov 2018]
- N-adamantan-1-yl-N'-(5-[2-[2-(2-hydroxyethoxy)ethoxy]ethoxy]pentyl)urea; Homo sapiens, Mus musculus, Rattus norvegicus [Liu 2015]
- N-adamantan-1-yl-N'-(5-hydroxypentyl)urea; Homo sapiens, Mus musculus, Rattus norvegicus [Liu 2015]
- N-adamantan-1-yl-N'-[(3-ethyladamantan-1-yl)methyl]urea; Homo sapiens, Mus musculus, Rattus norvegicus [Burmistrov 2018]
- N-adamantan-1-yl-N'-[5-(2-hydroxyethoxy)pentyl]urea; Homo sapiens, Mus musculus, Rattus norvegicus [Liu 2015]
- N-adamantan-1-yl-N'-[5-[2-(2-ethoxyethoxy)ethoxy]pentyl]urea (AEPU, a tight binding inhibitor of enzyme sEH); Homo sapiens, Mus musculus, Rattus norvegicus [Liu 2015]
- N-adamantan-1-yl-N'-[5-[2-(2-hydroxyethoxy)ethoxy]pentyl]urea; Homo sapiens, Mus musculus, Rattus norvegicus [Liu 2015]
- N-adamantanyl-N'-dodecanoic acid urea; Mus musculus [Merkel 2010]
- N-adamantyl-N'-cyclohexylurea; Strongylocentrotus purpuratus, Homo sapiens [Harris 2008, Amano 2014]
- N-adamantyl-N'-cyclohexylurea (i.e. N-adamantyl-N'-cyclohexylurea, strong inhibition); Gallus gallus [Harris 2006]
- N-benzyl-1,3-benzothiazol-2-amine; Homo sapiens [Shen 2009c]
- N-benzyl-1,3-benzoxazol-2-amine; Homo sapiens [Shen 2009c]
- N-benzyl-1-[(2,4,6-trimethylphenyl)sulfonyl]piperidine-4-carboxamide (65% inhibition at 200 nM); Homo sapiens [Xie 2009]
- N-benzyl-1-[4-methyl-6-(methylamino)-1,3,5-triazin-2-yl]piperidine-4-carboxamide; Rattus norvegicus [Thalji 2013]
- N-benzyl-3-(hydroxymethyl)piperidine-1-carboxamide; Rattus norvegicus [Eldrup 2010]
- N-benzyl-4-phenylpyridin-2-amine; Homo sapiens [Shen 2009c]
- N-benzyl-5-phenyl-1,3,4-oxadiazol-2-amine; Homo sapiens [Shen 2009c]
- N-benzyl-5-phenylpyrazin-2-amine; Homo sapiens [Shen 2009c]
- N-benzyl-5-phenylpyridin-2-amine; Homo sapiens [Shen 2009c]
- N-benzyl-6-(3,3,3-trifluoropropoxy)pyridine-3-carboxamide; Homo sapiens, Rattus norvegicus [Taylor 2009]
- N-benzylquinoxalin-2-amine; Homo sapiens [Shen 2009c]
- N-benzyltricyclo[3.3.1.13,7]decane-1-carboxamide; Homo sapiens [Kim 2014]
- N-bromosuccimide (98% inhibition at 1 mM at pH 7.4); Mus musculus [Dietze 1993a]
- N-cyclobutyl-1-[(2,4-dimethylphenyl)sulfonyl]piperidine-4-carboxamide; Homo sapiens [Pecic 2013]
- N-cycloheptyl-1-[(2,4,6-trimethylphenyl)sulfonyl]piperidine-4-carboxamide; Mus musculus, Homo sapiens [Marino 2009, Pecic 2013]
- N-cycloheptyl-1-[(2,4,6-trimethylphenyl)sulfonyl]piperidine-4-carboxamide (90% inhibition at 200 nM); Homo sapiens [Xie 2009]
- N-cycloheptyl-1-[(2,4-dimethylphenyl)sulfonyl]piperidine-4-carboxamide; Homo sapiens [Pecic 2013]
- N-cyclohexyl(dodecylamino)carboxamide; Strongylocentrotus purpuratus [Harris 2008]
- N-cyclohexyl-1-[(2,4,6-trimethylphenyl)sulfonyl]piperidine-4-carboxamide (87% inhibition at 200 nM); Homo sapiens [Xie 2009]
- N-cyclohexyl-1-[(2,4-dimethylphenyl)sulfonyl]piperidine-4-carboxamide; Homo sapiens [Pecic 2013]
- N-cyclohexyl-N'-(3-phenyl)propyl urea; Homo sapiens [Gomez 2006]
- N-cyclohexyl-N'-(3-phenyl)propylurea; Mus musculus [Lonsdale 2012]
- N-cyclohexyl-N'-(4-iodophenyl)urea (CIU); Homo sapiens [Meirer 2016]
- N-cyclohexyl-N'-(iodophenyl)urea (binding structure at the C-terminus); Homo sapiens [Gomez 2004]
- N-cyclohexyl-N'-4-chlorophenylurea; Homo sapiens, Mus musculus [McElroy 2003]
- N-cyclohexyl-N'-decylurea; Mus musculus [Morisseau 2005]
- N-cyclohexyl-N'-decylurea (i.e. CDU, binding structure, overview); Mus musculus [Marino 2009]
- N-cyclohexyl-N'-dodecylurea (weak inhibition); Rattus norvegicus [Yu 2000]
- N-cyclohexyl-N'-ethylurea; Strongylocentrotus purpuratus [Harris 2008]
- N-cyclohexyl-N'-iodophenyl urea (binding structure analysis); Homo sapiens [Gomez 2006]
- N-cyclooctyl-1-[(2,4-dimethylphenyl)sulfonyl]piperidine-4-carboxamide; Homo sapiens [Pecic 2013]
- N-cyclopentyl-1-[(2,4,6-trimethylphenyl)sulfonyl]piperidine-4-carboxamide (75% inhibition at 200 nM); Homo sapiens [Xie 2009]
- N-cyclopentyl-1-[(2,4-dimethylphenyl)sulfonyl]piperidine-4-carboxamide; Homo sapiens [Pecic 2013]
- N-cyclopentyl-N'-dodecylurea; Homo sapiens, Mus musculus [McElroy 2003]
- N-cyclopropyl-1-[(2,4-dimethylphenyl)sulfonyl]piperidine-4-carboxamide; Homo sapiens [Pecic 2013]
- N-ethylmaleimide (21% inhibition at 1 mM at pH 7.4); Mus musculus [Dietze 1993a]
- N-ethylmaleimide (98% inhibition at 1 mM at pH 7.4); Homo sapiens [Dietze 1993a]
- N-methoxy-N-methyl 3-[4-(N-((2-trifluoromethyl)benzyl)-benzamide)]cyclopropanecarboxamide; Homo sapiens [Bloecher 2016]
- N-methyl-1-[3-(pyridin-3-yl)phenyl]methanamine; Homo sapiens [Amano 2015]
- N-methyl-4-([4-[(tricyclo[3.3.1.13,7]dec-1-ylcarbamoyl)amino]cyclohexyl]oxy)benzamide; Gallus gallus [Shihadih 2015]
- N-methyl-4-[[4-([[4-(trifluoromethoxy)phenyl]carbamoyl]amino)cyclohexyl]oxy]benzamide; Gallus gallus [Shihadih 2015]
- N-morpholin-4-yl-1-[(2,4,6-trimethylphenyl)sulfonyl]piperidine-4-carboxamide (14% inhibition at 200 nM); Homo sapiens [Xie 2009]
- N-naphthalen-1-yl-1-[(2,4,6-trimethylphenyl)sulfonyl]piperidine-4-carboxamide (50% inhibition at 200 nM); Homo sapiens [Xie 2009]
- N-phenyl-1-[(2,4,6-trimethylphenyl)sulfonyl]piperidine-4-carboxamide (48% inhibition at 200 nM); Homo sapiens [Xie 2009]
- N-phenyl-5-(trifluoromethyl)-1,3,4-oxadiazol-2-amine; Homo sapiens [Shen 2009c]
- N-Phenylmaleimide (60% inhibition at 1 mM at pH 7.4); Mus musculus [Dietze 1993a]
- N-Phenylmaleimide (97% inhibition at 1 mM at pH 7.4); Homo sapiens [Dietze 1993a]
- N-piperidin-1-yl-1-[(2,4,6-trimethylphenyl)sulfonyl]piperidine-4-carboxamide (55% inhibition at 200 nM); Homo sapiens [Xie 2009]
- N-piperidin-4-yl-1-[(2,4,6-trimethylphenyl)sulfonyl]piperidine-4-carboxamide (15% inhibition at 200 nM); Homo sapiens [Xie 2009]
- N-tert-butyl-1-[(2,4,6-trimethylphenyl)sulfonyl]piperidine-4-carboxamide (3% inhibition at 200 nM); Homo sapiens [Xie 2009]
- N1,N4-bis[(adamantan-1-yl)methyl]piperazine-1,4-dicarboxamide; Homo sapiens, Mus musculus, Rattus norvegicus [Burmistrov 2018]
- N1-(2,4-dichlorobenzyl)-N4-(2-methoxyethyl)piperidine-1,4-dicarboxamide; Rattus norvegicus, Mus musculus [Eldrup 2010, Marino 2009]
- N1-(2,4-dichlorobenzyl)-N4-(tetrahydro-2H-pyran-4-yl)piperidine-1,4-dicarboxamide; Rattus norvegicus [Eldrup 2010]
- N1-(2,4-dichlorobenzyl)-N4-[2-(methylsulfonyl)ethyl]piperidine-1,4-dicarboxamide; Rattus norvegicus [Eldrup 2010]
- N1-(2,4-dichlorobenzyl)-N4-[2-(pyrrolidin-1-yl)ethyl]piperidine-1,4-dicarboxamide; Rattus norvegicus [Eldrup 2010]
- N1-(2,4-dichlorobenzyl)-N4-[2-(tetrahydro-2H-pyran-4-yl)ethyl]piperidine-1,4-dicarboxamide; Rattus norvegicus [Eldrup 2010]
- N1-(2,4-dichlorobenzyl)piperidine-1,4-dicarboxamide; Rattus norvegicus [Eldrup 2010]
- N1-(4-((2-adamantylacetamido)methyl)phenyl)-N1-methyl-N2-methyl-N2-methyloxyoxalamide; Homo sapiens [Kim 2014]
- N1-(4-((2-adamantylacetamido)methyl)phenyl)-N2-methyl-N2-methyloxyoxalamide; Homo sapiens [Kim 2014]
- N1-(4-(2-adamantylacetamido)phenyl)-N1-methyl-N2-methyl-N2-(methyloxy)oxalamide; Homo sapiens [Kim 2014]
- N1-(4-(2-adamantylacetamido)phenyl)-N2-methyl-N2-(methyloxy)oxalamide; Homo sapiens [Kim 2014]
- N1-(adamant-1-yl)-N2-(benzyloxy)oxalamide; Homo sapiens [Kim 2014]
- N1-(adamant-1-ylmethyl)-N2-(benzyloxy)oxalamide; Homo sapiens [Kim 2014]
- N1-(adamant-2-yl)-N2-(2-phenylethyloxy)oxalamide; Homo sapiens [Kim 2014]
- N1-(adamant-2-yl)-N2-(3-phenylpropyloxy)oxalamide; Homo sapiens [Kim 2014]
- N1-(adamant-2-yl)-N2-(4-chlorobenzyloxy)oxalamide; Homo sapiens [Kim 2014]
- N1-(adamant-2-yl)-N2-(4-methoxycarbonylbenzyloxy)oxalamide; Homo sapiens [Kim 2014]
- N1-(adamant-2-yl)-N2-(4-nitrobenzyloxy)oxalamide; Homo sapiens [Kim 2014]
- N1-(adamant-2-yl)-N2-(benzyloxy)-N2-methyloxalamide; Homo sapiens [Kim 2014]
- N1-(adamant-2-yl)-N2-(benzyloxy)oxalamide; Homo sapiens [Kim 2014]
- N1-(adamant-2-yl)-N2-(phenyloxy)oxalamide; Homo sapiens [Kim 2014]
- N1-(adamant-2-yl)-N2-(tetrahydro-2H-pyran-2-yloxy)oxalamide; Homo sapiens [Kim 2014]
- N1-(adamant-2-yl)-N2-methyl-N2-(methyloxy)oxalamide; Homo sapiens [Kim 2014]
- N1-(benzyloxy)-N2-(3-phenylpropyl)oxalamide; Homo sapiens [Kim 2014]
- NEM; Mus musculus [Meijer 1985b]
- Ni2+ (20% inhibition at 1 mM); Rattus norvegicus [Draper 1999]
- Ni2+ (25% inhibition at 1 mM); Homo sapiens [Draper 1999]
- Ni2+ (30% inhibition at 1 mM); Solanum tuberosum [Draper 1999]
- Ni2+ (40% inhibition at 1 mM); Mus musculus [Draper 1999]
- Ni2+ (5 mM, more than 90% inhibition); Priestia megaterium [Gong 2003]
- ninhydrin (12% inhibition at 1 mM at pH 7.4); Mus musculus [Dietze 1993a]
- ninhydrin (13% inhibition at 1 mM at pH 7.4); Homo sapiens [Dietze 1993a]
- octadecan-9-yl sulfate (IC50 is 0.021 mM); Homo sapiens [Tran 2005]
- okadaic acid (12% inhibition at 0.1 mM); Homo sapiens [Newman 2003]
- omega-bromo-4-nitroacetophenone; Mus musculus [Meijer 1985b]
- omega-bromo-nitro-acetophenone; Aspergillus niger [Morisseau 1999]
- p-chlorobenzamide; Agrobacterium tumefaciens [Rink 2000]
- p-hydroxymercuribenzoate; Brassica napus [Bellevik 2002a]

Enzyme: EC 3.3.2.10: soluble epoxide hydrolase.

References:
[Meijer 1985b] Meijer, J.; Depierre, J.W. Properties of cytosolic epoxide hydrolase purified from the liver of untreated and clofibrate-treated mice. Characterization of optimal assay conditions, substrate specificity and effects of modulators on the catalytic activity (1985), Eur. J. Biochem., 150, 7-16.
[Morisseau 1999] Morisseau, C.; Archelas, A.; Guitton, C.; Faucher, D.; Furstoss, R.; Baratti, J.C. Purification and characterization of a highly enantioselective epoxide hydrolase from Aspergillus niger (1999), Eur. J. Biochem., 263, 386-395.
[Rink 2000] Rink, R.; Kingma, J.; Lutje Spelberg, J.H.; Janssen, D.B. Tyrosine residues serve as proton donor in the catalytic mechanism of epoxide hydrolase from Agrobacterium radiobacter (2000), Biochemistry, 39, 5600-5613.
[Gomez 2004] Gomez, G.A.; Morisseau, C.; Hammock, B.D.; Christianson, D.W. Structure of human epoxide hydrolase reveals mechanistic inferences on bifunctional catalysis in epoxide and phosphate ester hydrolysis (2004), Biochemistry, 43, 4716-4723.
[Bellevik 2002a] Bellevik, S.; Zhang, J.; Meijer, J. Brassica napus soluble epoxide hydrolase (BNSEH1) (2002), Eur. J. Biochem., 269, 5295-5302.
[Newman 2003] Newman, J.W.; Morisseau, C.; Harris, T.R.; Hammock, B.D. The soluble epoxide hydrolase encoded by EPXH2 is a bifunctional enzyme with novel lipid phosphate phosphatase activity (2003), Proc. Natl. Acad. Sci. USA, 100, 1558-1563.
[Morisseau 2005] Morisseau, C.; Hammock, B.D. Epoxide hydrolases: mechanisms, inhibitor designs, and biological roles (2005), Annu. Rev. Pharmacol. Toxicol., 45, 311-333.
[Morisseau 1998] Morisseau, C.; Du, G.; Newman, J.W.; Hammock, B.D. Mechanism of mammalian soluble epoxide hydrolase inhibition by chalcone oxide derivatives (1998), Arch. Biochem. Biophys., 356, 214-228.
[Tran 2005] Tran, K.L.; Aronov, P.A.; Tanaka, H.; Newman, J.W.; Hammock, B.D.; Morisseau, C. Lipid sulfates and sulfonates are allosteric competitive inhibitors of the N-terminal phosphatase activity of the mammalian soluble poxide hydrolase (2005), Biochemistry, 44, 12179-12187.
[Yu 2000] Yu, Z.; Xu, F.; Huse, L.M.; Morisseau, C.; Draper, A.J.; Newman, J.W.; Parker, C.; Graham, L.; Engler, M.M.; Hammock, B.D.; Zeldin, D.C.; Kroetz, D.L. Soluble epoxide hydrolase regulates hydrolysis of vasoactive epoxyeicosatrienoic acids (2000), Circ. Res., 87, 992-998.
[Dietze 1993a] Dietze, E.C.; Stephens, J.; Magdalou, J.; Bender, D.M.; Moyer, M.; Fowler, B.; Hammock, B.D. Inhibition of human and murine cytosolic epoxide hydrolase by group-selective reagents (1993), Comp. Biochem. Physiol. B, 104, 299-308.
[McElroy 2003] McElroy, N.R.; Jurs, P.C. QSAR and classification of murine and human soluble epoxide hydrolase inhibition by urea-like compounds (2003), J. Med. Chem., 46, 1066-1080.
[Harris 2006] Harris, T.R.; Morisseau, C.; Walzem, R.L.; Ma, S.J.; Hammock, B.D. The cloning and characterization of a soluble epoxide hydrolase in chicken (2006), Poult. Sci., 85, 278-287.
[Gomez 2006] Gomez, G.A.; Morisseau, C.; Hammock, B.D.; Christianson, D.W. Human soluble epoxide hydrolase: structural basis of inhibition by 4-(3-cyclohexylureido)-carboxylic acids (2006), Protein Sci., 15, 58-64.
[Draper 1999] Draper, A.J.; Hammock, B.D. Inhibition of soluble and microsomal epoxide hydrolase by zinc and other metals (1999), Toxicol. Sci., 52, 26-32.
[Gong 2003] Gong, P.F.; Xu, J.H.; Tang, Y.F.; Wu, H.Y. Improved catalytic performance of Bacillus megaterium epoxide hydrolase in a medium containing Tween-80 (2003), Biotechnol. Prog., 19, 652-654.
[Jones 2006] Jones, P.D.; Tsai, H.J.; Do, Z.N.; Morisseau, C.; Hammock, B.D. Synthesis and SAR of conformationally restricted inhibitors of soluble epoxide hydrolase (2006), Bioorg. Med. Chem. Lett., 16, 5212-5216.
[Anandan 2009] Anandan, S.K.; Do, Z.N.; Webb, H.K.; Patel, D.V.; Gless, R.D. Non-urea functionality as the primary pharmacophore in soluble epoxide hydrolase inhibitors (2009), Bioorg. Med. Chem. Lett., 19, 1066-1070.
[Xie 2009] Xie, Y.; Liu, Y.; Gong, G.; Smith, D.H.; Yan, F.; Rinderspacher, A.; Feng, Y.; Zhu, Z.; Li, X.; Deng, S.X.; Branden, L.; Vidovi?, D.; Chung, C.; Schuerer, S.; Morisseau, C.; Hammock, B.D.; Landry, D.W. Discovery of potent non-urea inhibitors of soluble epoxide hydrolase (2009), Bioorg. Med. Chem. Lett., 19, 2354-2359.
[Harris 2008] Harris, T.R.; Aronov, P.A.; Hammock, B.D. Soluble epoxide hydrolase homologs in Strongylocentrotus purpuratus suggest a gene duplication event and subsequent divergence (2008), DNA Cell Biol., 27, 467-477.
[Merkel 2010] Merkel, M.J.; Liu, L.; Cao, Z.; Packwood, W.; Young, J.; Alkayed, N.J.; Van Winkle, D.M. Inhibition of soluble epoxide hydrolase preserves cardiomyocytes: role of STAT3 signaling (2010), Am. J. Physiol. Heart Circ. Physiol., 298, H679-H687.
[Shen 2009b] Shen, H.C.; Ding, F.X.; Deng, Q.; Xu, S.; Chen, H.S.; Tong, X.; Tong, V.; Zhang, X.; Chen, Y.; Zhou, G.; Pai, L.Y.; Alonso-Galicia, M.; Zhang, B.; Roy, S.; Tata, J.R.; Berger, J.P.; Colletti, S.L. Discovery of 3,3-disubstituted piperidine-derived trisubstituted ureas as highly potent soluble epoxide hydrolase inhibitors (2009), Bioorg. Med. Chem. Lett., 19, 5314-5320.
[Shen 2009c] Shen, H.C.; Ding, F.X.; Deng, Q.; Xu, S.; Tong, X.; Zhang, X.; Chen, Y.; Zhou, G.; Pai, L.Y.; Alonso-Galicia, M.; Roy, S.; Zhang, B.; Tata, J.R.; Berger, J.P.; Colletti, S.L. A strategy of employing aminoheterocycles as amide mimics to identify novel, potent and bioavailable soluble epoxide hydrolase inhibitors (2009), Bioorg. Med. Chem. Lett., 19, 5716-5721.
[Taylor 2009] Taylor, S.J.; Soleymanzadeh, F.; Eldrup, A.B.; Farrow, N.A.; Muegge, I.; Kukulka, A.; Kabcenell, A.K.; De Lombaert, S. Design and synthesis of substituted nicotinamides as inhibitors of soluble epoxide hydrolase (2009), Bioorg. Med. Chem. Lett., 19, 5864-5868.
[Eldrup 2010] Eldrup, A.B.; Soleymanzadeh, F.; Farrow, N.A.; Kukulka, A.; De Lombaert, S. Optimization of piperidyl-ureas as inhibitors of soluble epoxide hydrolase (2010), Bioorg. Med. Chem. Lett., 20, 571-575.
[Marino 2009] Marino, J.P. Soluble epoxide hydrolase, a target with multiple opportunities for cardiovascular drug discovery (2009), Curr. Top. Med. Chem., 9, 452-463.
[Eldrup 2009] Eldrup, A.B.; Soleymanzadeh, F.; Taylor, S.J.; Muegge, I.; Farrow, N.A.; Joseph, D.; McKellop, K.; Man, C.C.; Kukulka, A.; De Lombaert, S. Structure-based optimization of arylamides as inhibitors of soluble epoxide hydrolase (2009), J. Med. Chem., 52, 5880-5895.
[Xing 2011] Xing, L.; McDonald, J.J.; Kolodziej, S.A.; Kurumbail, R.G.; Williams, J.M.; Warren, C.J.; ONeal, J.M.; Skepner, J.E.; Roberds, S.L. Discovery of potent inhibitors of soluble epoxide hydrolase by combinatorial library design and structure-based virtual screening (2011), J. Med. Chem., 54, 1211-1222.
[Lonsdale 2012] Lonsdale, R.; Hoyle, S.; Grey, D.T.; Ridder, L.; Mulholland, A.J. Determinants of reactivity and selectivity in soluble epoxide hydrolase from quantum mechanics/molecular mechanics modeling (2012), Biochemistry, 51, 1774-1786.
[Thalji 2013] Thalji, R.K.; McAtee, J.J.; Belyanskaya, S.; Brandt, M.; Brown, G.D.; Costell, M.H.; Ding, Y.; Dodson, J.W.; Eisennagel, S.H.; Fries, R.E.; Gross, J.W.; Harpel, M.R.; Holt, D.A.; Israel, D.I.; Jolivette, L.J.; Krosky, D.; Li, H.; Lu, Q.; Mandichak, T.; Roethke, T.; Schnackenberg, C.G.; Schwartz, B.; Shewchuk, L.M. Discovery of 1-(1,3,5-triazin-2-yl)piperidine-4-carboxamides as inhibitors of soluble epoxide hydrolase (2013), Bioorg. Med. Chem. Lett., 23, 3584-3588.
[Pecic 2013] Pecic, S.; Pakhomova, S.; Newcomer, M.E.; Morisseau, C.; Hammock, B.D.; Zhu, Z.; Rinderspacher, A.; Deng, S.X. Synthesis and structure-activity relationship of piperidine-derived non-urea soluble epoxide hydrolase inhibitors (2013), Bioorg. Med. Chem. Lett., 23, 417-421.
[Shihadih 2015] Shihadih, D.S.; Harris, T.R.; Yang, J.; Merzlikin, O.; Lee, K.S.; Hammock, B.D.; Morisseau, C. Identification of potent inhibitors of the chicken soluble epoxide hydrolase (2015), Bioorg. Med. Chem. Lett., 25, 276-279.
[Kim 2014] Kim, I.H.; Lee, I.H.; Nishiwaki, H.; Hammock, B.D.; Nishi, K. Structure-activity relationships of substituted oxyoxalamides as inhibitors of the human soluble epoxide hydrolase (2014), Bioorg. Med. Chem., 22, 1163-1175.
[Amano 2014] Amano, Y.; Yamaguchi, T.; Tanabe, E. Structural insights into binding of inhibitors to soluble epoxide hydrolase gained by fragment screening and X-ray crystallography (2014), Bioorg. Med. Chem., 22, 2427-2434.
[Hung 2015] Hung, Y.W.; Hung, S.W.; Wu, Y.C.; Wong, L.K.; Lai, M.T.; Shih, Y.H.; Lee, T.S.; Lin, Y.Y. Soluble epoxide hydrolase activity regulates inflammatory responses and seizure generation in two mouse models of temporal lobe epilepsy (2015), Brain Behav. Immun., 43, 118-129.
[Lee 2014] Lee, K.S.; Liu, J.Y.; Wagner, K.M.; Pakhomova, S.; Dong, H.; Morisseau, C.; Fu, S.H.; Yang, J.; Wang, P.; Ulu, A.; Mate, C.A.; Nguyen, L.V.; Hwang, S.H.; Edin, M.L.; Mara, A.A.; Wulff, H.; Newcomer, M.E.; Zeldin, D.C.; Hammock, B.D. Optimized inhibitors of soluble epoxide hydrolase improve in vitro target residence time and in vivo efficacy (2014), J. Med. Chem., 57, 7016-7030.
[Lee 2017] Lee, K.S.; Henriksen, N.M.; Ng, C.J.; Yang, J.; Jia, W.; Morisseau, C.; Andaya, A.; Gilson, M.K.; Hammock, B.D. Probing the orientation of inhibitor and epoxy-eicosatrienoic acid binding in the active site of soluble epoxide hydrolase (2017), Arch. Biochem. Biophys., 613, 1-11 .
[Liu 2015] Liu, J.Y.; Tsai, H.J.; Morisseau, C.; Lango, J.; Hwang, S.H.; Watanabe, T.; Kim, I.H.; Hammock, B.D. In vitro and in vivo metabolism of N-adamantyl substituted urea-based soluble epoxide hydrolase inhibitors (2015), Biochem. Pharmacol., 98, 718-731 .
[Burmistrov 2018] Burmistrov, V.; Morisseau, C.; Harris, T.R.; Butov, G.; Hammock, B.D. Effects of adamantane alterations on soluble epoxide hydrolase inhibition potency, physical properties and metabolic stability (2018), Bioorg. Chem., 76, 510-527 .
[Amano 2015] Amano, Y.; Tanabe, E.; Yamaguchi, T. Identification of N-ethylmethylamine as a novel scaffold for inhibitors of soluble epoxide hydrolase by crystallographic fragment screening (2015), Bioorg. Med. Chem., 23, 2310-2317 .
[Takai 2015] Takai, K.; Chiyo, N.; Nakajima, T.; Nariai, T.; Ishikawa, C.; Nakatani, S.; Ikeno, A.; Yamamoto, S.; Sone, T. Three-dimensional rational approach to the discovery of potent substituted cyclopropyl urea soluble epoxide hydrolase inhibitors (2015), Bioorg. Med. Chem. Lett., 25, 1705-1708 .
[Gurung 2018] Gurung, A.B.; Mayengbam, B.; Bhattacharjee, A. Discovery of novel drug candidates for inhibition of soluble epoxide hydrolase of arachidonic acid cascade pathway implicated in atherosclerosis (2018), Comput. Biol. Chem., 74, 1-11 .
[Liu 2019] Liu, Z.B.; Sun, C.P.; Xu, J.X.; Morisseau, C.; Hammock, B.D.; Qiu, F. Phytochemical constituents from Scutellaria baicalensis in soluble epoxide hydrolase inhibition kinetics and interaction mechanism merged with simulations (2019), Int. J. Biol. Macromol., 133, 1187-1193 .
[Bloecher 2016] Bloecher, R.; Lamers, C.; Wittmann, S.K.; Merk, D.; Hartmann, M.; Weizel, L.; Diehl, O.; Brueggerhoff, A.; Boss, M.; Kaiser, A.; Schader, T.; Goebel, T.; Grundmann, M.; Angioni, C.; Heering, J.; Geisslinger, G.; Wurglics, M.; Kostenis, E.; Bruene, B.; Steinhilber, D.; Schubert-Zsilavecz, M.; Kahn, K.a.h.n.t. N-Benzylbenzamides a novel merged scaffold for orally available dual soluble epoxide hydrolase/peroxisome proliferator-activated receptor gamma modulators (2016), J. Med. Chem., 59, 61-81 .
[Meirer 2016] Meirer, K.; Glatzel, D.; Kretschmer, S.; Wittmann, S.K.; Hartmann, M.; Bloecher, R.; Angioni, C.; Geisslinger, G.; Steinhilber, D.; Hofmann, B.; Fuerst, R.; Proschak, E. Design, synthesis and cellular characterization of a dual inhibitor of 5-lipoxygenase and soluble epoxide hydrolase (2016), Molecules, 22, 45-54 .